Reaction pattern (SMIRKS) and its reactant and product patterns
Gütlein, E Schmid, D Latino, S Kramer, K Fenner. Nucleic Acids Research, gkv1229
After you register, you have more permissions on
this site, e.g., can create your own
packages, submit data for review, and set access
permissions to your data.
The password must contain 8 to 30 characters
The following characters are allowed:
- Upper and lower case characters
- Digits
- Special characters _, -, +

Rule 2,4,6-Trihydroxy-1,3,5-triazine → BiuretComments:The trihydroxy compound forms a trione intermediate prior to hydrolysis of the ring. This rule handles both tautomeric forms.: enviPath–The environmental contaminant biotransformation pathway resource. J Wicker, T Lorsbach, M